Reaction: CDP-choline + 12dgr_BS = CMP + Lecithin
Not balanced or not checked.
Compounds:
- CDP-choline (MNXM1103046; chebi:58779), C14H25N4O11P2, charge -1, SMILES C[N+](C)(C)CCOP(=O)([O-])OP(=O)([O-])OC[C@H]1O[C@@H](N2C=CC(N)=NC2=O)[C@H](O)[C@@H]1O
- 12dgr_BS (MNXM468359; seedM:cpd29684)
- CMP (MNXM1103302; chebi:60377), C9H12N3O8P, charge -2, SMILES NC1=NC(=O)N([C@@H]2O[C@H](COP(=O)([O-])[O-])[C@@H](O)[C@H]2O)C=C1
- Lecithin (MNXM1107699; seedM:cpd11624), C10H18NO8P*2, charge 0, SMILES [*]C(=O)OCC(COP(=O)([O-])OCC[N+](C)(C)C)OC([*])=O

The same reaction in each source database:
- ModelSEED: CDPcholine + 12dgr_BS = CMP + Lecithin

Names: Cholinephosphotransferase 1; CPT1

Source identifiers: ModelSEED rxn30101
MetaNetX MNXR179142
